MNXR200478: reaction in the MetaNetX namespace

Reaction: S-adenosyl-L-homocysteine + 6-(2,4-dihydroxy-6-methylphenyl)-4-methoxypyran-2-one = S-adenosyl-L-methionine + 6-(2,4-dihydroxy-6-methylphenyl)-4-hydroxypyran-2-one
Mass and charge balanced.
Compounds:
- S-adenosyl-L-homocysteine (MNXM1102167; chebi:57856), C14H20N6O5S, charge 0, SMILES NC1=NC=NC2=C1N=CN2[C@@H]1O[C@H](CSCC[C@H]([NH3+])C(=O)[O-])[C@@H](O)[C@H]1O
- 6-(2,4-dihydroxy-6-methylphenyl)-4-methoxypyran-2-one (MNXM1560119; metacycM:CPD-26561), C13H12O5, charge 0, SMILES COC1=CC(=O)OC(C2=C(C)C=C(O)C=C2O)=C1
- S-adenosyl-L-methionine (MNXM1363767; chebi:59789), C15H23N6O5S, charge 1, SMILES C[S+](CC[C@H]([NH3+])C(=O)[O-])C[C@H]1O[C@@H](N2C=NC3=C2N=CN=C3N)[C@H](O)[C@@H]1O
- 6-(2,4-dihydroxy-6-methylphenyl)-4-hydroxypyran-2-one (MNXM8717; metacycM:CPD-11553), C12H9O5, charge -1, SMILES CC1=CC(O)=CC(O)=C1C1=CC([O-])=CC(=O)O1
EC numbers: 2.1.1

The same reaction in each source database:
- MetaCyc RXN-24017: S-adenosyl-L-methionine + 6-(2,4-dihydroxy-6-methylphenyl)-4-hydroxypyran-2-one => 6-(2,4-dihydroxy-6-methylphenyl)-4-methoxypyran-2-one + S-adenosyl-L-homocysteine
